Adam23 (MGI:MGI:1345162)
Organism: Mus musculus
Type: Gene Ontology causal activity model

Annotated activities:
- Adam23 acts causally upstream of or within cellular response to leukemia inhibitory factor [expression pattern: PMID 20439489]
- Adam23 has protein binding; input Lgi4 [physical interaction: PMID 21068328]